SynGO synapse annotation of Rpl31
Organism: Mus musculus
Type: Gene Ontology causal activity model
Rationale: The supplemental table S1 contains proteins identified in the PSD preparation (Synaptic junctional protein preparation). For proteins coming from datasets derived from PSD (detergent-resistant synaptic junctions) preparations without defined selection / enrichment of the pre- or postsynaptic compartment we cannot assign these proteins to excitatory and/or inhibitory nor to the presynapse or / and postsynapse without further information.. Experimental description: Briefly adult mouse brains (2-16 months, 20 animals, 10 g wet weight) were homogenized ... p. 915
Gene products: Rpl31

Annotated activities:
1. activity of Rpl31 [PMID 16452087]
   occurs in: synapse (part of brain) [PMID 16452087]